MNXR189477: carvone reductase

Reaction: AH2 (MNXM1102421) + (R)-carvone (MNXM1370994) = (1R,4R)-dihydrocarvone (MNXM1105054) + A (MNXM35)
Not balanced or not checked.
Compounds:
- AH2 (MNXM1102421; seedM:cpd11610)
- (R)-carvone (MNXM1370994; chebi:15400), C10H14O, charge 0, SMILES C=C(C)[C@@H]1CC=C(C)C(=O)C1
- (1R,4R)-dihydrocarvone (MNXM1105054; chebi:154), C10H16O, charge 0, SMILES C=C(C)[C@@H]1CC[C@@H](C)C(=O)C1
- A (MNXM35; chebi:13193), H4*, charge 0, SMILES [H][*]([H])([H])[H]
EC numbers: 1.3.99.25 (carvone reductase)

The same reaction in each source database:
- ModelSEED rxn07104 (carvone reductase; R06373): Carvol + AH2 = (1R,4R)-Dihydrocarvone + A
